Components involved in translocation of phospholipids to and within mitochondria of yeast
Lipid Transport between the Endoplasmic Reticulum and Mitochondria. Vid V. Flis, et al. Cold Spring Harb Perspect Biol. 2013 Jun;5(6):a013235. PMC3660828, F3

Components involved in translocation of phospholipids to and within mitochondria of yeast. The directions of lipid translocation are indicated by arrows. While PS and PC are imported into mitochondria, a large portion PE is exported. Upon import the majority of PS is converted to PE by Psd1p. Decarboxylation of PS to PE in mitochondria and methylation of PE to PC in the ER are sufficient for supplying cells with PE and PC even in the absence of external ethanolamine or choline. Similar to PS and PC, PA and CDP-DAG also have to be imported into mitochondria where they are required for CL synthesis. The pathway of CL synthesis in the IMM starts with CDP-DAG and is completed during several steps by a multienzyme cascade. A small portion of CL is exported to the OMM. The ERMES complex containing gene products of MDM10, MDM34, MDM12, and MMM1 tethers ER and mitochondria. In mammalian cells, Mfn1/2 seem to have a similar function. ERMES associates with the GTPase GEM1, cycling between ERMES bound and free form. UPS1/UPS2 interact with Mdm35p and regulate the mitochondrial levels of PE and CL. UPS1 and UPS2 are degraded by ATP23 and YEM1, respectively. Prohibitin ringlike structures made from two proteins PHB1/2 contribute to the formation of PE and CL clusters in the IMM. For a detailed description of biosynthetic and translocation processes and components involved, see text.

Candidate Homo sapiens genes, from OCR of the figure and alias matching: PHB1, PHB2, PGP, PGS1, CDS1, ATP23, PC
